Klk1b9 (MGI:MGI:95293)
GO-CAM causal activity model. Organism: Mus musculus.

Annotated activities:
- Klk1b9 acts causally upstream of or within zymogen activation [direct assay: PMID 1918045]
- Klk1b9 has peptidase activity [direct assay: PMID 1918045]